# 3-Hydroxyanthranilate <=> 2-Aminophenol + CO2
KEGG reaction R02669

Equation:
3-Hydroxyanthranilate <=> 2-Aminophenol + CO2

Compounds:
* CO2 (C00011, CO2)
* 3-Hydroxyanthranilate (C00632, C7H7NO3)
* 2-Aminophenol (C01987, C6H7NO)

Substrate-product pairs:
* 3-Hydroxyanthranilate / 2-Aminophenol (RC00390)

Pathways:
* Tryptophan metabolism (map00380)
* Metabolic pathways (map01100)

Enzymes:
* (EC 4.1.1.-)
